Organism: Homo sapiens
Source: CollecTRI2
Regulator class: other regulator or complex
Content: signed links from curated resources and from text mining of abstracts (ExTRI2); counts in brackets are statements of an increase or a decrease

Activated targets (3):
- BMP2 (bone morphogenetic protein 2): SIGNOR (4 up, 0 down); PMID 22298955, 15780951
- PDGFRB (platelet derived growth factor receptor beta): GOA; PMID 28259995
- TGFB1 (transforming growth factor beta 1): SIGNOR (4 up, 0 down); PMID 15780951, 22298955

Regulator: FGF9 (fibroblast growth factor 9)
